Cancer-promoting functions of TAMs in the Br-TME
Tumor-Associated Macrophage in Breast Tumor Microenvironment. Lingyao Ma, et al. Int J Mol Sci. 2025 Jul;26(13). PMC12250111, F3

The cancer-promoting functions of TAMs in the Br-TME. TAMs facilitate angiogenesis by multiple factors and pathway cascades (e.g., CSF-1R, CCL18, VEGF/PCAT6, and TIE2/ANG). TAMs stimulate factors (e.g., macrophage-CSF, ICAM-1, and ephrin) and signaling pathways (e.g., IL-6/STAT-3, EGFR/STAT3/SOX2, CCL2/AKT/β-catenin, and VEGFA/NRP-1) to maintain the quantity and functionality of breast cancer stem cells. TAMs regulate the immune microenvironment by enhancing M2 TAM and Treg with TGF-β and CXCL1, and by inhibiting DC, NK cell, T cell, and CTL with TGF-β, IL-10, ARG-1, IFN-γ, IRF8, CD80/CD86, IL-1R2, and CSF-1R

Text mining of the figure suggests these Homo sapiens genes: CXCL1, TAM, CD86, CD80, ARG1, IL1R2, CCL18, PCAT6, STAT3, ICAM1, SOX2, EGFR, CCL2, IRF8, NRP1
